androstane-3,17-dione
Rattus norvegicus, Comparative Toxicogenomics Database, MeSH C006576

Effects on cell and tissue processes:
- [Benzo(a)pyrene affects steroid metabolic process] which results in increased abundance of androstane-3,17-dione, in Lung (PMID 36736873)
